Organism: Escherichia coli K-12 MG1655
Source: ECMDB

Reactions of these enzymes among the pathway's metabolites
1. Deoxycytidine + Water + Hydrogen Ion => Ammonium + Deoxyuridine; enzyme: Cytidine deaminase (cdd)
2. Deoxyuridine + Phosphate => Uracil + Deoxyribose 1-phosphate; enzyme: Thymidine phosphorylase (deoA)
3. Deoxyribose 1-phosphate + Thymine => Phosphate + Thymidine; enzyme: Thymidine phosphorylase (deoA)
4. Thymidine + Phosphate <=> Thymine + Deoxyribose 1-phosphate; enzyme: Thymidine phosphorylase (deoA)

Proteins
Cytidine deaminase (cdd, b2143, P0ABF6); Nucleoside permease nupC (nupC, b2393, P0AFF2); Nucleoside permease nupG (nupG, b2964, P0AFF4); Thymidine phosphorylase (deoA, b4382, P07650)

Metabolites
Ammonium; Deoxycytidine; Deoxyribose 1-phosphate; Deoxyuridine; Hydrogen ion; Phosphate; Thymidine; Thymine; Uracil; Water

Pathway: pyrimidine deoxyribonucleosides degradation (PW002063)